Gelsolin suppresses gastric cancer metastasis through inhibition of PKR-p38 signaling
Gelsolin suppresses gastric cancer metastasis through inhibition of PKR-p38 signaling. Xiangliang Yuan, et al. Oncotarget. 2016 Aug 16;7(33):53459-53470. PMC5288199, Figure 7

In non-metastatic gastric cancer cells, gelsolin interacts with PKR and inhibits the activation of PKR. However, in metastatic cancer cells, gelsolin is down-regulated, which allows for the autophosphorylation of PKR. PKR activation leads to the activation of p38 protein and downstream signaling pathway to promote the metastasis of gastric cancer.

Automatic matches of the figure's words to Homo sapiens gene names (unchecked): MAPK12, MAPK13, GC, GSN, MAPK11, EIF2AK2, MAPK14
